MNXR166306: gamma-glutamyltransferase

Reaction: an N-terminal L-alpha-aminoacyl-[peptide] (MNXM1091313) + 5-L-glutamyl amino acid (MNXM2091) = an N-terminal (5-L-glutamyl)-[peptide] (MNXM1091317) + an alpha-amino acid (MNXM735844)
Not balanced or not checked.
Compounds:
- an N-terminal L-alpha-aminoacyl-[peptide] (MNXM1091313; rheaG:9780)
- 5-L-glutamyl amino acid (MNXM2091; chebi:77644), C7H10N2O5*, charge -1, SMILES [*]C(NC(=O)CC[C@H]([NH3+])C(=O)[O-])C(=O)[O-]
- an N-terminal (5-L-glutamyl)-[peptide] (MNXM1091317; rheaG:9795)
- an alpha-amino acid (MNXM735844; chebi:78608), C2H4NO2*, charge 0, SMILES [*]C([NH3+])C(=O)[O-]
EC numbers: 2.3.2.2 (gamma-glutamyltransferase)

The same reaction in each source database:
- Rhea 23904: an N-terminal (5-L-glutamyl)-[peptide] + an alpha-amino acid = 5-L-glutamyl amino acid + an N-terminal L-alpha-aminoacyl-[peptide]
